MNXR188411: D-myo-Inositol-1,4-bisphosphate 1-phosphohydrolase

Reaction: 1D-myo-inositol 1,4-bisphosphate + H2O = 1D-myo-inositol 4-phosphate + phosphate
Mass and charge balanced.
Compounds:
- 1D-myo-inositol 1,4-bisphosphate (MNXM1103941; chebi:58282), C6H10O12P2, charge -4, SMILES O=P([O-])([O-])O[C@H]1[C@H](O)[C@@H](O)[C@H](OP(=O)([O-])[O-])[C@@H](O)[C@H]1O
- H2O (WATER; mnx:WATER), H2O, charge 0, SMILES [H]O[H]
- 1D-myo-inositol 4-phosphate (MNXM2063; chebi:58469), C6H11O9P, charge -2, SMILES O=P([O-])([O-])O[C@H]1[C@H](O)[C@@H](O)[C@H](O)[C@H](O)[C@@H]1O
- phosphate (MNXM9; chebi:43474), HO4P, charge -2, SMILES [H]OP(=O)([O-])[O-]
EC numbers: 3.1.3.57 (inositol-1,4-bisphosphate 1-phosphatase); 3.1.3.7 (3'(2'),5'-bisphosphate nucleotidase)

The same reaction in each source database:
- BiGG MI14PP (D-myo-Inositol-1,4-bisphosphate 1-phosphohydrolase): Phosphate + 1D-myo-Inositol 4-phosphate = H2O H2O + 1D-myo-Inositol 1,4-bisphosphate
- KEGG R03393 (D-myo-inositol-1,4-bisphosphate 1-phosphohydrolase): 1D-myo-Inositol 1,4-bisphosphate + H2O <=> myo-Inositol 4-phosphate + Orthophosphate
- MetaCyc 3.1.3.57-RXN: D-myo-inositol (1,4)-bisphosphate + H2O => phosphate + 1D-myo-inositol 4-monophosphate
- Rhea 15553: 1D-myo-inositol 1,4-bisphosphate + H2O = 1D-myo-inositol 4-phosphate + phosphate
- SABIO-RK 3197: H2O + 1D-myo-Inositol 1,4-bisphosphate = Phosphate + myo-Inositol 4-phosphate
- ModelSEED rxn02434 (D-myo-Inositol-1,4-bisphosphate 1-phosphohydrolase; 1D-myo-inositol-1,4-bisphosphate 1-phosphohydrolase; R03393; inositol-1,4-bisphosphate 1-phosphatase; inositol-polyphosphate 1-phosphatase): H2O + Inositol 1,4-bisphosphate = Phosphate + Inositol 4-phosphate
- ModelSEED rxn33623 (D-myo-Inositol-1,4-bisphosphate 1-phosphohydrolase; 1D-myo-inositol-1,4-bisphosphate 1-phosphohydrolase; inositol-1,4-bisphosphate 1-phosphatase; inositol-polyphosphate 1-phosphatase; rxn757_p): H2O + Inositol 1,4-bisphosphate = Phosphate + Inositol 4-phosphate
- VMH MI14PP: Water + (1R,2R,3R,4R,5R,6S)-2,3,5,6-tetrahydroxy-4-(phosphonatooxy)cyclohexyl phosphate => hydrogenphosphate + 1D-myo-inositol 4-phosphate(2-)
